b9d2 (ZFIN:ZDB-GENE-040718-90)
GO-CAM causal activity model. Organism: Danio rerio.

Annotated activities:
- b9d2 acts causally upstream of or within establishment of planar polarity [PMID 21602787]
- b9d2 acts causally upstream of or within opsin transport [PMID 21602787]
- b9d2 acts causally upstream of or within cilium assembly [PMID 21602787]
Other statements:
- b9d2 (located in cilium) [PMID 21602787]